HLA-G (major histocompatibility complex, class I, G)
Signalling relations curated in SPIKE. Organism: Homo sapiens.

Interacts with: B2M (IP) [PMID 16189514]; LILRB1 (IP) [PMID 16189514, 19583775]; KLRD1 (IP) [PMID 16189514]; HLA-A (Y2H) [PMID 17145710]; TAP2 (IP) [PMID 16189514]; TAP1 (IP) [PMID 16189514]; COPB1 (IP) [PMID 16713569]